Pathway figure: Metabolic Labeling of Legionaminic Acid in Flagellin Glycosylation of Campylobacter jejuni Identifies Maf4 as a Putative Legionaminyl Transferase
Paper: Metabolic Labeling of Legionaminic Acid in Flagellin Glycosylation of Campylobacter jejuni Identifies Maf4 as a Putative Legionaminyl Transferase. Xianke Meng, et al. Angew Chem Int Ed Engl. 2021 Nov 15;60(47):24811-24816. PMC9298399, SF1
Possible Homo sapiens genes, matched automatically to the figure's text: LARP6, SLC25A1, PAEP, PREP, PTPN22

Caption: Legionaminic acid biosynthetic pathway in C. jejuni.
